Stearoyl-[acyl-carrier protein] (cpd12458) in ModelSEED biochemistry

formula C29H55N2O8PRS, charge -2, mass 300.0; SMILES *[NH2+][C@@H](COP(=O)([O-])OCC(C)(C)[C@@H](O)C(=O)NCCC(=O)NCCSC(=O)CCCCCCCCCCCCCCCCC)C(*)=O

Synonyms: 18:0-ACP; O-(S-octadecanoylpantetheine-4'-phosphoryl)-L-serine residue; O-(S-octadecanoylpantetheine-4'-phosphoryl)-L-serine(1-) residue; O-(S-stearoylpantetheine-4'-phosphoryl)-L-serine(1-) residue; Octadecanoyl-ACP; Octadecanoyl-[acyl-carrier protein]; Stearoyl-ACPs; Stearoyl-PKS2

KEGG C04088; MetaCyc Stearoyl-ACPs, Stearoyl-PKS2, stearoyl-MAS; ChEBI 78495; BiGG ocdcaACP

Formed in:
- NADH + (2E)-Octadecenoyl-[acp] <=> NAD + Stearoyl-[acyl-carrier protein] (rxn07579, EC 1.3.1.-, 1.3.1.9)
- 16 NADPH + 16 H+ + 8 Malonyl-acyl-carrierprotein- + Acyl-[acyl-carrier protein] <=> 8 H2O + 16 NADP + 8 CO2 + 8 ACP + Stearoyl-[acyl-carrier protein] (rxn11309)
- Octadecanal + ACP + NAD-P-OR-NOP <=> 2 H+ + Stearoyl-[acyl-carrier protein] + NADH-P-OR-NOP (rxn22065, EC 1.2.1.80)
- NADH + H+ + trans-octadec-2-enoyl-[acyl-carrier protein] <=> NAD + Stearoyl-[acyl-carrier protein] (rxn34713)
- ATP + ocdca + ACP <=> PPi + AMP + H+ + Stearoyl-[acyl-carrier protein] (rxn34745)
- NADPH + (2E)-Octadecenoyl-[acp] <=> NADP + Stearoyl-[acyl-carrier protein] (rxn39060)
Consumed in:
- O2 + AH2 + Stearoyl-[acyl-carrier protein] <=> 2 H2O + 3 H+ + A + Octadecenoyl-ACP (rxn06369, EC 1.14.19.2)
- Glycerol-3-phosphate + 0.0913 Myristoyl-ACP + 0.2941 hexadecanoyl-acp + 0.4359 Octadecenoyl-ACP + 0.0116 Stearoyl-[acyl-carrier protein] + 0.0061 tetradecenoyl-[acyl-carrier protein] + 0.027 hexadecenoyl-[acyl-carrier protein] + 0.1341 11,12-methylene-octadecanoyl-[acyl-carrier protein] <=> ACP + acylglycerol 3-phosphate (rxn11352)
- Glycerol-3-phosphate + 0.1825 Myristoyl-ACP + 0.5883 hexadecanoyl-acp + 0.8718 Octadecenoyl-ACP + 0.0231 Stearoyl-[acyl-carrier protein] + 0.0121 tetradecenoyl-[acyl-carrier protein] + 0.0539 hexadecenoyl-[acyl-carrier protein] + 0.2682 11,12-methylene-octadecanoyl-[acyl-carrier protein] <=> 1,2-diacyl-sn-glycerol 3-phosphate + 2 ACP (rxn11353)
- H2O + Stearoyl-[acyl-carrier protein] <=> ocdca + ACP (rxn11700, EC 3.1.2.14)
- O2 + Stearoyl-[acyl-carrier protein] + Donor-H2 <=> 2 H2O + Acceptor + Oleoyl-ACPs (rxn17120, EC 1.14.19.2)
- 4 H+ + Malonyl-CoA + Stearoyl-[acyl-carrier protein] <=> CoA + 2 CO2 + ACP + 1-nonadecene (rxn23515, EC 2.3.1.-)
- O2 + H+ + Stearoyl-[acyl-carrier protein] + Reduced-ferredoxins <=> 2 H2O + Oleoyl-ACPs + Oxidized-ferredoxins (rxn24508, EC 1.14.19.2)
- Malonyl-CoA + Stearoyl-[acyl-carrier protein] <=> CoA + CO2 + 3-oxo-arachidoyl-ACPs (rxn26639, EC 2.3.1.-)
- 4 NADPH + O2 + Oxidizedferredoxin + Stearoyl-[acyl-carrier protein] <=> 2 H2O + 4 NADP + Reducedferredoxin + cis-octadec-9-enoyl-[acyl-carrier protein] ((9Z)-n-C18:1) (rxn34707)
- H+ + Glycerol-3-phosphate + Stearoyl-[acyl-carrier protein] <=> ACP + 1-octadecanoyl-sn-glycerol 3-phosphate (rxn34959)
- O2 + H+ + Stearoyl-[acyl-carrier protein] + 2 Reduced-ferredoxins <=> 2 H2O + Oleoyl-ACPs + 2 Oxidized-ferredoxins (rxn40707, EC 1.14.19.2)
- CoA + H+ + Stearoyl-[acyl-carrier protein] <=> strcoa + ACP (rxn40849)
- H+ + Stearoyl-[acyl-carrier protein] + 1-octadecanoyl-sn-glycerol 3-phosphate <=> ACP + distearoyl phosphatidate (rxn41635)
- 8 NADPH + 12 H+ + 4 D-methylmalonyl-CoA + Stearoyl-[acyl-carrier protein] <=> 4 H2O + 8 NADP + 4 CoA + 4 CO2 + C30-mycocerosyl-MAS (rxn44430)
- O2 + 2 H+ + Stearoyl-[acyl-carrier protein] + 2 reduced [2Fe-2S]-[ferredoxin] <=> 2 H2O + 2 oxidized [2Fe-2S]-[ferredoxin] + (9Z)-octadecenoyl-[ACP] (rxn48710)
- H+ + Malonyl-acyl-carrierprotein- + Stearoyl-[acyl-carrier protein] <=> CO2 + ACP + 3-oxoeicosanoyl-[ACP] (rxn52517)
- H+ + Malonyl-acyl-carrierprotein- + Stearoyl-[acyl-carrier protein] <=> CO2 + ACP + 3-oxo-arachidoyl-ACPs (rxn57585)
- H+ + Stearoyl-[acyl-carrier protein] + alpha-Kdo-(2->4)-alpha-Kdo-(2->6)-lipid IVA (H. pylori) <=> ACP + alpha-Kdo-(2->4)-alpha-Kdo-(2->6)-(octadecanoyl)-lipid IVA (H. pylori) (rxn58186)
- H+ + Malonyl-CoA + Stearoyl-[acyl-carrier protein] + Donor-H2 <=> CoA + 2 CO2 + ACP + Acceptor + 1-nonadecene (rxn59478)